NME3: innate immunity interactions
Curated in InnateDB. Organism: Homo sapiens.

APP interacts with NME3 (physical association). protein array, PMID 21832049
RNF2 interacts with NME3 (physical association). coimmunoprecipitation, epithelial cell, prostate gland, PMID 24457600; affinity chromatography technology, PMID 24457600